L-histidine degradation into L-glutamate in Aeromonas salmonicida (strain A449)

Class: Amino-acid degradation

Sub-pathway: N-formimidoyl-L-glutamate from L-histidine
Step 3 of 3: Imidazolonepropionase, gene hutI (ASA_3955), UniProt A4SSN5, EC 3.5.2.7
  4-imidazolone-5-propanoate + H2O = N-formimidoyl-L-glutamate [RHEA:23660]
  Cofactors: Zn(2+), Fe(3+)
  Location: Cytoplasm
  Evidence for the pathway: by sequence model

Sub-pathway: L-glutamate from N-formimidoyl-L-glutamate (hydrolase route)
Step 1 of 1: Formimidoylglutamase, gene hutG (ASA_3954), UniProt A4SSN4, EC 3.5.3.8
  N-formimidoyl-L-glutamate + H2O = formamide + L-glutamate [RHEA:22492]
  Cofactors: Mn(2+)
  Function: Catalyzes the conversion of N-formimidoyl-L-glutamate to L-glutamate and formamide.
  Evidence for the pathway: by sequence model
